EC 3.1.26.5: ribonuclease P (BRENDA) (part 12 of 16)
Reaction: endonucleolytic cleavage of RNA, removing 5'-extranucleotides from tRNA precursor

Subunits (continued):
- the enzyme is a ribonlucleoprotein, the RNAsubunit, termed P RNA, contains the active site, whereas the smaller protein subunit, i.e. C5 protein, is required for optimal molecular recognition and catalysis in vitro and is essential in vivo; Escherichia coli [Yandek 2013]
- the enzyme is a ribonucleoprotein consisting of one protein and one RNA subunit, referred to as C5 and RNase P RNA, respectively. The RNase P RNA is composed of domains that have different functions; Escherichia coli [Wu 2012]
- the enzyme is composed of RNA and five proteins (UniProtIDs: O59425, O59150, O59543, and O59248), the proteins assists the RNA part in attaining a functionally active conformation via a distinct mode of binding; Pyrococcus horikoshii [Ishihara 2012]
- the essential enzyme consists of the C5 protein and the catalytic M1 RNA subunits; Escherichia coli [Agrawal 2015]
- the mitochondrial enzyme contains a single RNa subunit and a single protein subunit; Saccharomyces cerevisiae [Gopalan 2002]
- the mitochondrial enzyme contains an RNA subunit and 7 protein subunits of 16-55 kDa; Aspergillus nidulans [Gopalan 2002]
- the protein component both alters the conformation of the RNA component and enhances the substrate affinity and specificity; Bacillus subtilis [Niranjanakumari 1998]
- the subunits DRpp29 and RNase P form the holoenzyme RNase P, DRpp29 binds specifically to the RNase P RNA subunit, interaction analysis, overview. An eukaryotic specific, lysine- and arginine-rich region facilitates the interaction between the two subunits. Modeling and prediction of potential RNA binding residues in DRpp29, overview; Dictyostelium discoideum [Stamatopoulou 2010]
- two aspartates are essential for the activity of PRORP1; Arabidopsis thaliana [Gobert 2010]
- wild-type and mutant enzyme structure-function analysis, overview; Thermotoga maritima [Reiter 2012]
- x * 100000, SDS-PAGE; Chlamydomonas reinhardtii [Bonnard 2016]
- x * 17500, SDS-PAGE; Escherichia coli [Kole 1981]
- x * 18000, recombinant His6-tagged protein StPop5, SDS-PAGE, x * 33000, recombinant His6-tagged protein StRpp25, SDS-PAGE; Solanum tuberosum [Singh 2013]
- x * 21500, AtPop1 protein, two spliced exons encoding a 190 residues long protein, starting from AUG1 from gene At2G47290, SDS-PAGE; Arabidopsis thaliana [Krehan 2012]
- decamer (1 * 120000, RNA subunit, + 1 * 100500, protein subunit Pop1p, + 1 * 22600, protein subunit Pop3p, 1 * 32900, protein subunit Pop4p, + 1 * 19600, protein subunit Pop5p, + 1 * 18200, protein subunit Pop6p, + 1 * 15800, protein subunit Pop7p, + 1 * 15500, protein subunit Pop8p, + 1 * 32200, protein subunit Rpp1p, + 1 * 16300, protein subunit Rpr2p, or 1 * 112000, RNA subunit NME1, + 1 * 22500, protein subunit SNM1); Saccharomyces cerevisiae [Xiao 2002, Xiao 2001]
- dimer (1 * 13800 + 1 * ?, the enzyme is composed of an RNA called M1 which is 377 nucleotides long and a very basic protein of 13800 Da, called C5. Both subunits are present in the molar ratio 1:1); Escherichia coli [Baer 1990]
- dimer (all bacterial RNase Ps have one RNA and one protein component. A conserved RNR motif in bacterial RNase P protein components is involved in their interaction with the RNA component); Mycobacterium tuberculosis [Singh 2016]
- dimer (x * 13990-14000, protein subunit, + x * ?, RNA subunit, SDS-PAGE and mass spectrometry); Bacillus subtilis [Niranjanakumari 1998]
- heterodimer (Rpp20 and Rpp25, ITC-200 microcalorimeter experiments); Homo sapiens [Hands-Taylor 2010]
- homodimer (2 * 16000, full-length Rpp20, gel filtration. 2 * 14100, Rpp20(16-140), gel filtration. 2 * 13200, HisRpp20(35-140), gel filtration); Homo sapiens [Hands-Taylor 2010]
- homooligomer (x * 23000, SDS-PAGE); Aquifex aeolicus [Nickel 2017]
- monomer (Rpp25 in solution); Homo sapiens [Hands-Taylor 2010]
- More 8-component RNase P (RNA plus proteins Pop1, Pop4, Pop5, Pop6, Pop7, Pop8, Rpp1). Protein Pop1 is required for the catalytic RNA activation and is positioned to provide a major contribution to its global fold, and, simultaneously, to potentially contribute to both substrate binding and the organization of the catalytic core. Proteins Pop6, Pop7 appear to be structural subunits that, together with the specialized RNA domain P3, form an interface for the Pop1 binding, while Pop8 is required for the proper interactions between Pop1 and proteins shared with the archaeal enzymes, Rpp1/Pop5. Proteins Pop6, Pop7, and Pop8 do not affect the position of the pre-tRNA substrate cleavage site, but increase the activity and stability of the RNP. Proteins Rpp1, Pop5 are required for RNA activation, and bind in the immediate vicinity of the RNA based catalytic core. In addition, Rpp1, Pop5 affect the specificity domain of yeast RNase P RNA, and are required for the engagement of Pop4. Pop4 binding affects a phylogenetically conserved part of RNase PRNA that is directly involved in substrate recognition in bacteria, and increases the level of RNase P activity. Pop4 does not affect the location of the cleavage site in the pre-tRNA substrate and is not absolutely required for the activation of the catalytic RNA; Saccharomyces cerevisiae [Perederina 2018]
- octamer (1 * 19000, + 1 * 21000, + 1 * 30000, + 1 * 33000, + 1 * 45000, + 1 * 85000, + 1 * 125000, polypeptides, + 1 * ?, RNA component, SDS-PAGE); Aspergillus nidulans [Han 1998]
- octamer (1 * 55000 + 1 * 41000, + 1 * 40000, + 1 * 26000, 1 * 24000, + 1 * 18000, + 1 * 16000, polypeptides, + 1 * 76000, RNA subunit, the enzyme is composed of seven polypeptides and an RNA moiety, the RNA component affects significantly the hydrodynamic properties of the RNase P enzyme, resulting in overestimation of the size of the ribonucleoprotein in gel filtration, SDS-PAGE); Aspergillus nidulans [Lee 1996]
- oligomer (1 * 115000, protein subunit Pop1, + 1 * 40000, protein subunit Rpp40, + 1 * 38000, protein subunit Rpp38, + 1 * 30000, protein subunit Rpp30 or Rpp1, + 1 * 29000, protein subunit Rpp29 or Pop4, + 1 * 25000, protein subunit Rpp25, + 1 * 21000, protein subunit Rpp21 or Rpr2, + 1 * 20000, protein subunit Rpp20 or Pop7 or Rpp2, + 1 * 14000, protein subunit Rpp14, + 1 * 105000, RNA subunit H1); Homo sapiens [Jarrous 2002]
- oligomer (a multi-subunit catalytic ribonucleoprotein complex. Step-wise, Mg2+-dependent reconstitutions of Pfu RNaseP with its catalytic RNA subunit and two interacting protein cofactor pairs (RPP21/RPP29 and POP5/RPP30) reveals functional RNP intermediates en route to the RNaseP enzyme 1:1 composition for all subunits when either one or both protein complexes bind the cognate RNA); Pyrococcus furiosus [Ma 2014]
- oligomer (enzyme is composed of 1 RNA subunit H1 and at least 9 protein subunits, namely Rpp14, Rpp20, Rpp21, Rpp29 i.e. Pop4, Rpp30, Rpp40, Pop1, Pop5, and Rpp25); Homo sapiens [Guerrier-Takada 2002]
- oligomer (subunit composition and interaction, 1 essential RNA subunit, i.e. H1 for RNase P or 7-2 for RNase MRP, plus 9 protein components namely Pop1p, Rpp29p, Rpp20p, Rpp30p, Rep38p, Rpp40p, Rpp25p, and Rpp14p for RNase P, or pls 4 protein components namely Pop1p, Rpp29p, Rpp20p, and Rpp30p for RNase MRP, overview); Homo sapiens [Xiao 2002]
- oligomer (subunit composition, 1 RNA subunit, i.e. H1 for RNase P or 7-2 for RNase MRP, plus 9 protein components namely Pop1p, Rpp29p, Rpp20p, Rpp30p, Rep38p, Rpp40p, Rpp25p, and Rpp14p for RNase P, or pls 4 protein components namely Pop1p, Rpp29p, Rpp20p, and Rpp30p for RNase MRP, overview); Homo sapiens [Xiao 2001]
- oligomer (the RNA-binding protein L7Ae (UniProt: Q8U160) is a subunit of the archaeal RNase P ribonucleoprotein complex. The L7Ae protein binds to two kink-turns in the Pyrococcus furiosus RNase P RNA); Pyrococcus furiosus [Lai 2014]
- oligomer (the archaeal holoenzyme is associated with 1 RNase P RNA and at least 4 RNase P proteins (POP5, RPP30, RPP21 and RPP29). Archaeal RNase P proteins function as two binary RNase P protein complexes (POP5/RPP30 and RPP21/RPP29). Archaeal POP5/RPP30 reconstituted with bacterial and organellar RNase P RNAs. While POP5/RPP30 is solely responsible for enhancing the cleavage rate of precursor tRNA by RNase P RNAs (by 60fold), RPP21/RPP29 contributes to increased substrate affinity (by 16-fold)); Pyrococcus furiosus [Chen 2010]
- oligomer (the archaeal holoenzyme is associated with 1 RNase P RNA and at least 4 RNase P proteins (POP5, RPP30, RPP21 and RPP29). Archaeal RNase P proteins function as two binary RNase P protein complexes (POP5/RPP30 and RPP21/RPP29). Archaeal POP5/RPP30 reconstituted with bacterial and organellar RNase P RNAs. While POP5/RPP30 is solely responsible for enhancing the cleavage rate of precursor tRNA by RNase P RNAs (by 60fold), RPP21/RPP29 contributes to increased substrate affinity (by 16fold)); Methanothermobacter thermautotrophicus, Methanocaldococcus jannaschii [Chen 2010]
- oligomer (the nuclear RNase P complex has 1 RNA subunit and 9 distinct protein subunits essential for cell viability and tRNA processing, RNase MRP contains 8 protein subunit and 1 RNA subunit); Saccharomyces cerevisiae [Jarrous 2002]
- oligomer RNase P consists of RNase P RNA (PhopRNA) and five protein cofactors designated PhoPop5, PhoRpp21, PhoRpp29, PhoRpp30, and PhoRpp38. PhoPop5 and PhoRpp30 fold into a heterotetramer and cooperate to activate a catalytic domain (C-domain) in PhopRNA, whereas PhoRpp21 and PhoRpp29 form a heterodimer and function together to activate a specificity domain (S-domain) in PhopRNA. PhoRpp38 plays a role in elevation of the optimum temperature of RNase P activity, binding to kink-turn (K-turn) motifs in two stem-loops in PhopRNA; Pyrococcus horikoshii [Kimura 2017]
- tetramer (ribonuclease P protein component 1 (PH1771), ribonuclease P protein component 2 (PH1481), ribonuclease P protein component 3 (PH1877), ribonuclease P protein component 4 (PH1601). Three proteins Ph1481p, Ph1601p, and Ph1771p, and RNase P RNA are minimal components for the RNase P activity. However, addition of the fourth protein Ph1877p strongly stimulated enzymatic activity, indicating that all four proteins and RNase P RNA are essential for optimal RNase P activity); Pyrococcus horikoshii [Kouzuma 2003]

Molecular weight:
- 100000 Da (SDS-PAGE); Chlamydomonas reinhardtii [Bonnard 2016]
- 100500 Da (1 * 120000, RNA subunit, + 1 * 100500, protein subunit Pop1p, + 1 * 22600, protein subunit Pop3p, 1 * 32900, protein subunit Pop4p, + 1 * 19600, protein subunit Pop5p, + 1 * 18200, protein subunit Pop6p, + 1 * 15800, protein subunit Pop7p, + 1 * 15500, protein subunit Pop8p, + 1 * 32200, protein subunit Rpp1p, + 1 * 16300, protein subunit Rpr2p, or 1 * 112000, RNA subunit NME1, + 1 * 22500, protein subunit SNM1); Saccharomyces cerevisiae [Xiao 2002, Xiao 2001]
- 105000 Da (1 * 115000, protein subunit Pop1, + 1 * 40000, protein subunit Rpp40, + 1 * 38000, protein subunit Rpp38, + 1 * 30000, protein subunit Rpp30 or Rpp1, + 1 * 29000, protein subunit Rpp29 or Pop4, + 1 * 25000, protein subunit Rpp25, + 1 * 21000, protein subunit Rpp21 or Rpr2, + 1 * 20000, protein subunit Rpp20 or Pop7 or Rpp2, + 1 * 14000, protein subunit Rpp14, + 1 * 105000, RNA subunit H1); Homo sapiens [Jarrous 2002]
- 105000 Da (mitochondrial enzyme); Saccharomyces cerevisiae [Gopalan 2002]
- 112000 Da (1 * 120000, RNA subunit, + 1 * 100500, protein subunit Pop1p, + 1 * 22600, protein subunit Pop3p, 1 * 32900, protein subunit Pop4p, + 1 * 19600, protein subunit Pop5p, + 1 * 18200, protein subunit Pop6p, + 1 * 15800, protein subunit Pop7p, + 1 * 15500, protein subunit Pop8p, + 1 * 32200, protein subunit Rpp1p, + 1 * 16300, protein subunit Rpr2p, or 1 * 112000, RNA subunit NME1, + 1 * 22500, protein subunit SNM1); Saccharomyces cerevisiae [Xiao 2002, Xiao 2001]
- 115000 Da (1 * 115000, protein subunit Pop1, + 1 * 40000, protein subunit Rpp40, + 1 * 38000, protein subunit Rpp38, + 1 * 30000, protein subunit Rpp30 or Rpp1, + 1 * 29000, protein subunit Rpp29 or Pop4, + 1 * 25000, protein subunit Rpp25, + 1 * 21000, protein subunit Rpp21 or Rpr2, + 1 * 20000, protein subunit Rpp20 or Pop7 or Rpp2, + 1 * 14000, protein subunit Rpp14, + 1 * 105000, RNA subunit H1); Homo sapiens [Jarrous 2002]
- 120000 Da (1 * 120000, RNA subunit, + 1 * 100500, protein subunit Pop1p, + 1 * 22600, protein subunit Pop3p, 1 * 32900, protein subunit Pop4p, + 1 * 19600, protein subunit Pop5p, + 1 * 18200, protein subunit Pop6p, + 1 * 15800, protein subunit Pop7p, + 1 * 15500, protein subunit Pop8p, + 1 * 32200, protein subunit Rpp1p, + 1 * 16300, protein subunit Rpr2p, or 1 * 112000, RNA subunit NME1, + 1 * 22500, protein subunit SNM1); Saccharomyces cerevisiae [Xiao 2002, Xiao 2001]
- 125000 Da (1 * 19000, + 1 * 21000, + 1 * 30000, + 1 * 33000, + 1 * 45000, + 1 * 85000, + 1 * 125000, polypeptides, + 1 * ?, RNA component, SDS-PAGE); Aspergillus nidulans [Han 1998]
- 13000 Da (P protein plus 400 nt RNA subunit); Bacillus subtilis [Wegscheid 2007]
- 13200 Da (2 * 16000, full-length Rpp20, gel filtration. 2 * 14100, Rpp20(16-140), gel filtration. 2 * 13200, HisRpp20(35-140), gel filtration); Homo sapiens [Hands-Taylor 2010]
- 13800 Da (1 * 13800 + 1 * ?, the enzyme is composed of an RNA called M1 which is 377 nucleotides long and a very basic protein of 13800 Da, called C5. Both subunits are present in the molar ratio 1:1); Escherichia coli [Baer 1990]
- 14000 Da (1 * 115000, protein subunit Pop1, + 1 * 40000, protein subunit Rpp40, + 1 * 38000, protein subunit Rpp38, + 1 * 30000, protein subunit Rpp30 or Rpp1, + 1 * 29000, protein subunit Rpp29 or Pop4, + 1 * 25000, protein subunit Rpp25, + 1 * 21000, protein subunit Rpp21 or Rpr2, + 1 * 20000, protein subunit Rpp20 or Pop7 or Rpp2, + 1 * 14000, protein subunit Rpp14, + 1 * 105000, RNA subunit H1); Homo sapiens [Jarrous 2002]
- 14100 Da (2 * 16000, full-length Rpp20, gel filtration. 2 * 14100, Rpp20(16-140), gel filtration. 2 * 13200, HisRpp20(35-140), gel filtration); Homo sapiens [Hands-Taylor 2010]
- 15400 Da (mutant Rpp25(25-170), gel filtration); Homo sapiens [Hands-Taylor 2010]
- 15500 Da (1 * 120000, RNA subunit, + 1 * 100500, protein subunit Pop1p, + 1 * 22600, protein subunit Pop3p, 1 * 32900, protein subunit Pop4p, + 1 * 19600, protein subunit Pop5p, + 1 * 18200, protein subunit Pop6p, + 1 * 15800, protein subunit Pop7p, + 1 * 15500, protein subunit Pop8p, + 1 * 32200, protein subunit Rpp1p, + 1 * 16300, protein subunit Rpr2p, or 1 * 112000, RNA subunit NME1, + 1 * 22500, protein subunit SNM1); Saccharomyces cerevisiae [Xiao 2002, Xiao 2001]
- 15800 Da (1 * 120000, RNA subunit, + 1 * 100500, protein subunit Pop1p, + 1 * 22600, protein subunit Pop3p, 1 * 32900, protein subunit Pop4p, + 1 * 19600, protein subunit Pop5p, + 1 * 18200, protein subunit Pop6p, + 1 * 15800, protein subunit Pop7p, + 1 * 15500, protein subunit Pop8p, + 1 * 32200, protein subunit Rpp1p, + 1 * 16300, protein subunit Rpr2p, or 1 * 112000, RNA subunit NME1, + 1 * 22500, protein subunit SNM1); Saccharomyces cerevisiae [Xiao 2002, Xiao 2001]
- 16000 Da (1 * 55000 + 1 * 41000, + 1 * 40000, + 1 * 26000, 1 * 24000, + 1 * 18000, + 1 * 16000, polypeptides, + 1 * 76000, RNA subunit, the enzyme is composed of seven polypeptides and an RNA moiety, the RNA component affects significantly the hydrodynamic properties of the RNase P enzyme, resulting in overestimation of the size of the ribonucleoprotein in gel filtration, SDS-PAGE); Aspergillus nidulans [Lee 1996]
- 16000 Da (2 * 16000, full-length Rpp20, gel filtration. 2 * 14100, Rpp20(16-140), gel filtration. 2 * 13200, HisRpp20(35-140), gel filtration); Homo sapiens [Hands-Taylor 2010]
- 16300 Da (1 * 120000, RNA subunit, + 1 * 100500, protein subunit Pop1p, + 1 * 22600, protein subunit Pop3p, 1 * 32900, protein subunit Pop4p, + 1 * 19600, protein subunit Pop5p, + 1 * 18200, protein subunit Pop6p, + 1 * 15800, protein subunit Pop7p, + 1 * 15500, protein subunit Pop8p, + 1 * 32200, protein subunit Rpp1p, + 1 * 16300, protein subunit Rpr2p, or 1 * 112000, RNA subunit NME1, + 1 * 22500, protein subunit SNM1); Saccharomyces cerevisiae [Xiao 2002, Xiao 2001]
- 170000 Da (rate-zonal sedimentation in linear isokinetic glycerol gradients); Homo sapiens [Rossmanith 1998]
- 17500 Da (x * 17500, SDS-PAGE); Escherichia coli [Kole 1981]
- 18000 Da (1 * 55000 + 1 * 41000, + 1 * 40000, + 1 * 26000, 1 * 24000, + 1 * 18000, + 1 * 16000, polypeptides, + 1 * 76000, RNA subunit, the enzyme is composed of seven polypeptides and an RNA moiety, the RNA component affects significantly the hydrodynamic properties of the RNase P enzyme, resulting in overestimation of the size of the ribonucleoprotein in gel filtration, SDS-PAGE); Aspergillus nidulans [Lee 1996]
- 18000 Da (x * 18000, recombinant His6-tagged protein StPop5, SDS-PAGE, x * 33000, recombinant His6-tagged protein StRpp25, SDS-PAGE); Solanum tuberosum [Singh 2013]
- 18200 Da (1 * 120000, RNA subunit, + 1 * 100500, protein subunit Pop1p, + 1 * 22600, protein subunit Pop3p, 1 * 32900, protein subunit Pop4p, + 1 * 19600, protein subunit Pop5p, + 1 * 18200, protein subunit Pop6p, + 1 * 15800, protein subunit Pop7p, + 1 * 15500, protein subunit Pop8p, + 1 * 32200, protein subunit Rpp1p, + 1 * 16300, protein subunit Rpr2p, or 1 * 112000, RNA subunit NME1, + 1 * 22500, protein subunit SNM1); Saccharomyces cerevisiae [Xiao 2002, Xiao 2001]
- 19000 Da (1 * 19000, + 1 * 21000, + 1 * 30000, + 1 * 33000, + 1 * 45000, + 1 * 85000, + 1 * 125000, polypeptides, + 1 * ?, RNA component, SDS-PAGE); Aspergillus nidulans [Han 1998]
- 19600 Da (1 * 120000, RNA subunit, + 1 * 100500, protein subunit Pop1p, + 1 * 22600, protein subunit Pop3p, 1 * 32900, protein subunit Pop4p, + 1 * 19600, protein subunit Pop5p, + 1 * 18200, protein subunit Pop6p, + 1 * 15800, protein subunit Pop7p, + 1 * 15500, protein subunit Pop8p, + 1 * 32200, protein subunit Rpp1p, + 1 * 16300, protein subunit Rpr2p, or 1 * 112000, RNA subunit NME1, + 1 * 22500, protein subunit SNM1); Saccharomyces cerevisiae [Xiao 2002, Xiao 2001]
- 20000 Da (1 * 115000, protein subunit Pop1, + 1 * 40000, protein subunit Rpp40, + 1 * 38000, protein subunit Rpp38, + 1 * 30000, protein subunit Rpp30 or Rpp1, + 1 * 29000, protein subunit Rpp29 or Pop4, + 1 * 25000, protein subunit Rpp25, + 1 * 21000, protein subunit Rpp21 or Rpr2, + 1 * 20000, protein subunit Rpp20 or Pop7 or Rpp2, + 1 * 14000, protein subunit Rpp14, + 1 * 105000, RNA subunit H1); Homo sapiens [Jarrous 2002]
- 20600 Da (mutant Rpp25, gel filtration); Homo sapiens [Hands-Taylor 2010]
- 20700 Da (mutant Rpp25(25-170), sequence analysis); Homo sapiens [Hands-Taylor 2010]
- 21000 Da (1 * 115000, protein subunit Pop1, + 1 * 40000, protein subunit Rpp40, + 1 * 38000, protein subunit Rpp38, + 1 * 30000, protein subunit Rpp30 or Rpp1, + 1 * 29000, protein subunit Rpp29 or Pop4, + 1 * 25000, protein subunit Rpp25, + 1 * 21000, protein subunit Rpp21 or Rpr2, + 1 * 20000, protein subunit Rpp20 or Pop7 or Rpp2, + 1 * 14000, protein subunit Rpp14, + 1 * 105000, RNA subunit H1); Homo sapiens [Jarrous 2002]
- 21000 Da (1 * 19000, + 1 * 21000, + 1 * 30000, + 1 * 33000, + 1 * 45000, + 1 * 85000, + 1 * 125000, polypeptides, + 1 * ?, RNA component, SDS-PAGE); Aspergillus nidulans [Han 1998]
- 21500 Da (x * 21500, AtPop1 protein, two spliced exons encoding a 190 residues long protein, starting from AUG1 from gene At2G47290, SDS-PAGE); Arabidopsis thaliana [Krehan 2012]
- 22500 Da (1 * 120000, RNA subunit, + 1 * 100500, protein subunit Pop1p, + 1 * 22600, protein subunit Pop3p, 1 * 32900, protein subunit Pop4p, + 1 * 19600, protein subunit Pop5p, + 1 * 18200, protein subunit Pop6p, + 1 * 15800, protein subunit Pop7p, + 1 * 15500, protein subunit Pop8p, + 1 * 32200, protein subunit Rpp1p, + 1 * 16300, protein subunit Rpr2p, or 1 * 112000, RNA subunit NME1, + 1 * 22500, protein subunit SNM1); Saccharomyces cerevisiae [Xiao 2002, Xiao 2001]
- 22600 Da (1 * 120000, RNA subunit, + 1 * 100500, protein subunit Pop1p, + 1 * 22600, protein subunit Pop3p, 1 * 32900, protein subunit Pop4p, + 1 * 19600, protein subunit Pop5p, + 1 * 18200, protein subunit Pop6p, + 1 * 15800, protein subunit Pop7p, + 1 * 15500, protein subunit Pop8p, + 1 * 32200, protein subunit Rpp1p, + 1 * 16300, protein subunit Rpr2p, or 1 * 112000, RNA subunit NME1, + 1 * 22500, protein subunit SNM1); Saccharomyces cerevisiae [Xiao 2002, Xiao 2001]
- 23000 Da (SDS-PAGE); Aquifex aeolicus [Nickel 2017]
- 232000 Da (glycerol density gradient sedimentation); Aspergillus nidulans [Lee 1996]
- 24000 Da (1 * 55000 + 1 * 41000, + 1 * 40000, + 1 * 26000, 1 * 24000, + 1 * 18000, + 1 * 16000, polypeptides, + 1 * 76000, RNA subunit, the enzyme is composed of seven polypeptides and an RNA moiety, the RNA component affects significantly the hydrodynamic properties of the RNase P enzyme, resulting in overestimation of the size of the ribonucleoprotein in gel filtration, SDS-PAGE); Aspergillus nidulans [Lee 1996]
- 25000 Da (1 * 115000, protein subunit Pop1, + 1 * 40000, protein subunit Rpp40, + 1 * 38000, protein subunit Rpp38, + 1 * 30000, protein subunit Rpp30 or Rpp1, + 1 * 29000, protein subunit Rpp29 or Pop4, + 1 * 25000, protein subunit Rpp25, + 1 * 21000, protein subunit Rpp21 or Rpr2, + 1 * 20000, protein subunit Rpp20 or Pop7 or Rpp2, + 1 * 14000, protein subunit Rpp14, + 1 * 105000, RNA subunit H1); Homo sapiens [Jarrous 2002]
- 26000 Da (1 * 55000 + 1 * 41000, + 1 * 40000, + 1 * 26000, 1 * 24000, + 1 * 18000, + 1 * 16000, polypeptides, + 1 * 76000, RNA subunit, the enzyme is composed of seven polypeptides and an RNA moiety, the RNA component affects significantly the hydrodynamic properties of the RNase P enzyme, resulting in overestimation of the size of the ribonucleoprotein in gel filtration, SDS-PAGE); Aspergillus nidulans [Lee 1996]
- 26000 Da (MRPP2); Homo sapiens [Holzmann 2009]
- 260000 Da (gel filtration); Escherichia coli [Stark 1978]
- 263000 Da (gel filtration); Rattus norvegicus [Jayanthi 1992]
- 26400 Da (mutant HisRpp20(35-140), gel filtration); Homo sapiens [Hands-Taylor 2010]
- 28100 Da (mutant Rpp20(16-140), gel filtration); Homo sapiens [Hands-Taylor 2010]
- 28600 Da (mutant Rpp20(35-140)/Rpp25(25-170), gel filtration); Homo sapiens [Hands-Taylor 2010]
- 29000 Da (1 * 115000, protein subunit Pop1, + 1 * 40000, protein subunit Rpp40, + 1 * 38000, protein subunit Rpp38, + 1 * 30000, protein subunit Rpp30 or Rpp1, + 1 * 29000, protein subunit Rpp29 or Pop4, + 1 * 25000, protein subunit Rpp25, + 1 * 21000, protein subunit Rpp21 or Rpr2, + 1 * 20000, protein subunit Rpp20 or Pop7 or Rpp2, + 1 * 14000, protein subunit Rpp14, + 1 * 105000, RNA subunit H1); Homo sapiens [Jarrous 2002]
- 30000 Da (1 * 115000, protein subunit Pop1, + 1 * 40000, protein subunit Rpp40, + 1 * 38000, protein subunit Rpp38, + 1 * 30000, protein subunit Rpp30 or Rpp1, + 1 * 29000, protein subunit Rpp29 or Pop4, + 1 * 25000, protein subunit Rpp25, + 1 * 21000, protein subunit Rpp21 or Rpr2, + 1 * 20000, protein subunit Rpp20 or Pop7 or Rpp2, + 1 * 14000, protein subunit Rpp14, + 1 * 105000, RNA subunit H1); Homo sapiens [Jarrous 2002]
- 30000 Da (1 * 19000, + 1 * 21000, + 1 * 30000, + 1 * 33000, + 1 * 45000, + 1 * 85000, + 1 * 125000, polypeptides, + 1 * ?, RNA component, SDS-PAGE); Aspergillus nidulans [Han 1998]
- 31100 Da (mutant Rpp20(35-140)/Rpp25(25-170), sequence analysis); Homo sapiens [Hands-Taylor 2010]
- 31500 Da (mutant Rpp20/Rpp25(25-170), gel filtration); Homo sapiens [Hands-Taylor 2010]
- 32100 Da (full-length Rpp20, gel filtration); Homo sapiens [Hands-Taylor 2010]
- 32200 Da (1 * 120000, RNA subunit, + 1 * 100500, protein subunit Pop1p, + 1 * 22600, protein subunit Pop3p, 1 * 32900, protein subunit Pop4p, + 1 * 19600, protein subunit Pop5p, + 1 * 18200, protein subunit Pop6p, + 1 * 15800, protein subunit Pop7p, + 1 * 15500, protein subunit Pop8p, + 1 * 32200, protein subunit Rpp1p, + 1 * 16300, protein subunit Rpr2p, or 1 * 112000, RNA subunit NME1, + 1 * 22500, protein subunit SNM1); Saccharomyces cerevisiae [Xiao 2002, Xiao 2001]
- 32900 Da (1 * 120000, RNA subunit, + 1 * 100500, protein subunit Pop1p, + 1 * 22600, protein subunit Pop3p, 1 * 32900, protein subunit Pop4p, + 1 * 19600, protein subunit Pop5p, + 1 * 18200, protein subunit Pop6p, + 1 * 15800, protein subunit Pop7p, + 1 * 15500, protein subunit Pop8p, + 1 * 32200, protein subunit Rpp1p, + 1 * 16300, protein subunit Rpr2p, or 1 * 112000, RNA subunit NME1, + 1 * 22500, protein subunit SNM1); Saccharomyces cerevisiae [Xiao 2002, Xiao 2001]
- 33000 Da (1 * 19000, + 1 * 21000, + 1 * 30000, + 1 * 33000, + 1 * 45000, + 1 * 85000, + 1 * 125000, polypeptides, + 1 * ?, RNA component, SDS-PAGE); Aspergillus nidulans [Han 1998]
- 33000 Da (x * 18000, recombinant His6-tagged protein StPop5, SDS-PAGE, x * 33000, recombinant His6-tagged protein StRpp25, SDS-PAGE); Solanum tuberosum [Singh 2013]
- 36600 Da (mutant Rpp20/Rpp25, gel filtration); Homo sapiens [Hands-Taylor 2010]
- 38000 Da (1 * 115000, protein subunit Pop1, + 1 * 40000, protein subunit Rpp40, + 1 * 38000, protein subunit Rpp38, + 1 * 30000, protein subunit Rpp30 or Rpp1, + 1 * 29000, protein subunit Rpp29 or Pop4, + 1 * 25000, protein subunit Rpp25, + 1 * 21000, protein subunit Rpp21 or Rpr2, + 1 * 20000, protein subunit Rpp20 or Pop7 or Rpp2, + 1 * 14000, protein subunit Rpp14, + 1 * 105000, RNA subunit H1); Homo sapiens [Jarrous 2002]
- 39200 Da (mutant Rpp25, sequence analysis); Homo sapiens [Hands-Taylor 2010]
- 39900 Da (mutant HisRpp20(35-140), sequence analysis); Homo sapiens [Hands-Taylor 2010]
- 40000 Da (1 * 115000, protein subunit Pop1, + 1 * 40000, protein subunit Rpp40, + 1 * 38000, protein subunit Rpp38, + 1 * 30000, protein subunit Rpp30 or Rpp1, + 1 * 29000, protein subunit Rpp29 or Pop4, + 1 * 25000, protein subunit Rpp25, + 1 * 21000, protein subunit Rpp21 or Rpr2, + 1 * 20000, protein subunit Rpp20 or Pop7 or Rpp2, + 1 * 14000, protein subunit Rpp14, + 1 * 105000, RNA subunit H1); Homo sapiens [Jarrous 2002]
- 40000 Da (1 * 55000 + 1 * 41000, + 1 * 40000, + 1 * 26000, 1 * 24000, + 1 * 18000, + 1 * 16000, polypeptides, + 1 * 76000, RNA subunit, the enzyme is composed of seven polypeptides and an RNA moiety, the RNA component affects significantly the hydrodynamic properties of the RNase P enzyme, resulting in overestimation of the size of the ribonucleoprotein in gel filtration, SDS-PAGE); Aspergillus nidulans [Lee 1996]
- 400000 Da (gel exclusion chromatography); Saccharolobus solfataricus [Darr 1990]
- 400000 Da (gel filtration); Methanothermobacter thermautotrophicus [Andrews 2001]
- 400000 Da (greater than, gel filtration); Methanocaldococcus jannaschii [Andrews 1999]
- 41000 Da (1 * 55000 + 1 * 41000, + 1 * 40000, + 1 * 26000, 1 * 24000, + 1 * 18000, + 1 * 16000, polypeptides, + 1 * 76000, RNA subunit, the enzyme is composed of seven polypeptides and an RNA moiety, the RNA component affects significantly the hydrodynamic properties of the RNase P enzyme, resulting in overestimation of the size of the ribonucleoprotein in gel filtration, SDS-PAGE); Aspergillus nidulans [Lee 1996]
- 41100 Da (mutant Rpp20/Rpp25(25-170), sequence analysis); Homo sapiens [Hands-Taylor 2010]
- 440000 Da (gel filtration); Aspergillus nidulans [Lee 1996]
- 44400 Da (mutant [Rpp20(35-140)-Rpp25(25-170)]/P3 RNA, gel filtration); Homo sapiens [Hands-Taylor 2010]
- 45000 Da (1 * 19000, + 1 * 21000, + 1 * 30000, + 1 * 33000, + 1 * 45000, + 1 * 85000, + 1 * 125000, polypeptides, + 1 * ?, RNA component, SDS-PAGE); Aspergillus nidulans [Han 1998]
- 45000 Da (about, gel filtration); Methanocaldococcus jannaschii [Andrews 2001]
- 45300 Da (mutant Rpp20(16-140), sequence analysis); Homo sapiens [Hands-Taylor 2010]
- 47000 Da (full-length Rpp20, sequence analysis); Homo sapiens [Hands-Taylor 2010]
- 52500 Da (mutant [Rpp20-Rpp25]/P3 RNA, gel filtration); Homo sapiens [Hands-Taylor 2010]
- 53800 Da (mutant Rpp20/Rpp25, sequence analysis); Homo sapiens [Hands-Taylor 2010]
- 55000 Da (1 * 55000 + 1 * 41000, + 1 * 40000, + 1 * 26000, 1 * 24000, + 1 * 18000, + 1 * 16000, polypeptides, + 1 * 76000, RNA subunit, the enzyme is composed of seven polypeptides and an RNA moiety, the RNA component affects significantly the hydrodynamic properties of the RNase P enzyme, resulting in overestimation of the size of the ribonucleoprotein in gel filtration, SDS-PAGE); Aspergillus nidulans [Lee 1996]
- 56400 Da (mutant [Rpp20(35-140)-Rpp25(25-170)]/P3 RNA, sequence analysis); Homo sapiens [Hands-Taylor 2010]
- 580000 Da (glycerol density gradient sedimentation analysis, gel filtration); Aspergillus nidulans [Han 1998]
- 70000 Da; Trypanosoma brucei [Taschner 2012]
- 70000 Da (gel filtration, mitochondrial enzyme form); Trypanosoma brucei [Salavati 2001]
- 71400 Da (mutant [Rpp20-Rpp25]/P3 RNA, sequence analysis); Homo sapiens [Hands-Taylor 2010]
- 76000 Da (1 * 55000 + 1 * 41000, + 1 * 40000, + 1 * 26000, 1 * 24000, + 1 * 18000, + 1 * 16000, polypeptides, + 1 * 76000, RNA subunit, the enzyme is composed of seven polypeptides and an RNA moiety, the RNA component affects significantly the hydrodynamic properties of the RNase P enzyme, resulting in overestimation of the size of the ribonucleoprotein in gel filtration, SDS-PAGE); Aspergillus nidulans [Lee 1996]
- 85000 Da (1 * 19000, + 1 * 21000, + 1 * 30000, + 1 * 33000, + 1 * 45000, + 1 * 85000, + 1 * 125000, polypeptides, + 1 * ?, RNA component, SDS-PAGE); Aspergillus nidulans [Han 1998]

References:
[Kole 1981] Kole, R.; Altman, S. Properties of purified ribonuclease P from Escherichia coli (1981), Biochemistry, 20, 1902-1906.
[Stark 1978] Stark, B.C.; Kole, R.; Bowman, E.J.; Altman, S. Ribonuclease P: an enzyme with an essential RNA component (1978), Proc. Natl. Acad. Sci. USA, 75, 3717-3721.
[Baer 1990] Baer, M.F.; Arnez, J.G.; Guerrier-Takada, C.; Vioque, A.; Altman, S. Preparation and characterization of RNase P from Escherichia coli (1990), Methods Enzymol., 181, 569-582.
[Jayanthi 1992] Jayanthi, G.P.; van Tuyle, G.C. Characterization of ribonuclease P isolated from rat liver cytosol (1992), Arch. Biochem. Biophys., 296, 264-270.
[Niranjanakumari 1998] Niranjanakumari, S.; Kurz, J.C.; Fierke, C.A. Expression, purification and characterization of the recombinant ribonuclease P protein component from Bacillus subtilis (1998), Nucleic Acids Res., 26, 3090-3096.
[Lee 1996] Lee, Y.C.; Lee, B.J.; Hwang, D.S.; Kang, H.S. Purification and characterization of mitochondrial ribonuclease P from Aspergillus nidulans (1996), Eur. J. Biochem., 235, 289-296.
[Han 1998] Han, S.J.; Lee, B.J.; Kang, H.S. Purification and characterization of the nuclear ribonuclease P of Aspergillus nidulans (1998), Eur. J. Biochem., 251, 244-251.
[Andrews 1999] Andrews, A.J.; Brown, J.W. The partial purification of Methanococcus jannaschii RNase P holoenzyme (1999), Nucleic Acids Symp. Ser., 41, 60-62.
[Rossmanith 1998] Rossmanith, W.; Karwan, R.M. Characterization of human mitochondrial RNase P: novel aspects in tRNA processing (1998), Biochem. Biophys. Res. Commun., 247, 234-241.
[Xiao 2002] Xiao, S.; Scott, F.; Fierke, C.A.; Engelke, D.R. Eukaryotic ribonuclease P: a plurality of ribonucleoprotein enzymes (2002), Annu. Rev. Biochem., 71, 165-189.
[Andrews 2001] Andrews, A.J.; Hall, T.A.; Brown, J.W. Characterization of RNase P holoenzymes from Methanococcus jannaschii and Methanothermobacter thermoautotrophicus (2001), Biol. Chem., 382, 1171-1177.
[Gopalan 2002] Gopalan, V.; Vioque, A.; Altman, S. RNase P: variations and uses (2002), J. Biol. Chem., 277, 6759-6762.
[Xiao 2001] Xiao, S.; Houser-Scott, F.; Engelke, D.R. Eukaryotic ribonuclease P: increased complexity to cope with the nuclear pre-tRNA pathway (2001), J. Cell. Physiol., 187, 11-20.
[Salavati 2001] Salavati, R.; Panigrahi, A.K.; Stuart, K.D. Mitochondrial ribonuclease P activity of Trypanosoma brucei (2001), Mol. Biochem. Parasitol., 115, 109-117.
[Jarrous 2002] Jarrous, N. Human ribonuclease P: subunits, function, and intranuclear localization (2002), RNA, 8, 1-7.
[Guerrier-Takada 2002] Guerrier-Takada, C.; Eder, P.S.; Gopalan, V.; Altman, S. Purification and characterization of Rpp25, an RNA-binding protein subunit of human ribonuclease P (2002), RNA, 8, 290-295.
[Darr 1990] Darr, S.C.; Pace, B.; Pace, N.R. Characterization of ribonuclease P from the archaebacterium Sulfolobus solfataricus. (1990), J. Biol. Chem., 265, 12927-12932.
[Wegscheid 2007] Wegscheid, B.; Hartmann, R.K. In vivo and in vitro investigation of bacterial type B RNase P interaction with tRNA 3-CCA (2007), Nucleic Acids Res., 35, 2060-2073.
[Holzmann 2009] Holzmann, J.; Rossmanith, W. tRNA recognition, processing, and disease: hypotheses around an unorthodox type of RNase P in human mitochondria (2009), Mitochondrion, 9, 284-288.
[Hands-Taylor 2010] Hands-Taylor, K.L.; Martino, L.; Tata, R.; Babon, J.J.; Bui, T.T.; Drake, A.F.; Beavil, R.L.; Pruijn, G.J.; Brown, P.R.; Conte, M.R. Heterodimerization of the human RNase P/MRP subunits Rpp20 and Rpp25 is a prerequisite for interaction with the P3 arm of RNase MRP RNA (2010), Nucleic Acids Res., 38, 4052-4066.
[Stamatopoulou 2010] Stamatopoulou, V.; Toumpeki, C.; Tzakos, A.; Vourekas, A.; Drainas, D. Domain architecture of the DRpp29 protein and its interaction with the RNA subunit of Dictyostelium discoideum RNase P (2010), Biochemistry, 49, 10714-10727.
[Gobert 2010] Gobert, A.; Gutmann, B.; Taschner, A.; Goessringer, M.; Holzmann, J.; Hartmann, R.K.; Rossmanith, W.; Giege, P. A single Arabidopsis organellar protein has RNase P activity (2010), Nat. Struct. Mol. Biol., 17, 740-744.
[Ma 2014] Ma, X.; Lai, L.B.; Lai, S.M.; Tanimoto, A.; Foster, M.P.; Wysocki, V.H.; Gopalan, V. Uncovering the stoichiometry of Pyrococcus furiosus RNase P, a multi-subunit catalytic ribonucleoprotein complex, by surface-induced dissociation and Ion mobility mass spectrometry (2014), Angew. Chem. Int. Ed. Engl., 53, 11483-11487.
[Ishihara 2012] Ishihara, M.; Nishimoto, E.; Yamashita, S.; Kakuta, Y.; Kimura, M. A distinct binding mode of archaeal ribonuclease P proteins to RNA (2012), Biosci. Biotechnol. Biochem., 76, 2335-2337.
[Taschner 2012] Taschner, A.; Weber, C.; Buzet, A.; Hartmann, R.K.; Hartig, A.; Rossmanith, W. Nuclear RNase P of Trypanosoma brucei: a single protein in place of the multicomponent RNA-protein complex (2012), Cell Rep., 2, 19-25.
[Yandek 2013] Yandek, L.E.; Lin, H.C.; Harris, M.E. Alternative substrate kinetics of Escherichia coli ribonuclease P: determination of relative rate constants by internal competition (2013), J. Biol. Chem., 288, 8342-8354.
[Wu 2012] Wu, S.; Kikovska, E.; Lindell, M.; Kirsebom, L.A. Cleavage mediated by the catalytic domain of bacterial RNase P RNA (2012), J. Mol. Biol., 422, 204-214.
[Singh 2013] Singh, A.; Chand, D.; Pattanayak, D. Purification and characterization of potato ribonuclease P (2013), J. Plant Biochem. Biotechnol., 22, 425-433.
[Chen 2010] Chen, W.Y.; Pulukkunat, D.K.; Cho, I.M.; Tsai, H.Y.; Gopalan, V. Dissecting functional cooperation among protein subunits in archaeal RNase P, a catalytic ribonucleoprotein complex (2010), Nucleic Acids Res., 38, 8316-8327.
[Reiter 2012] Reiter, N.J.; Osterman, A.K.; Mondragon, A. The bacterial ribonuclease P holoenzyme requires specific, conserved residues for efficient catalysis and substrate positioning (2012), Nucleic Acids Res., 40, 10384-10393.
[Krehan 2012] Krehan, M.; Heubeck, C.; Menzel, N.; Seibel, P.; Schoen, A. RNase MRP RNA and RNase P activity in plants are associated with a Pop1p containing complex (2012), Nucleic Acids Res., 40, 7956-7966.
[Agrawal 2015] Agrawal, A.; Mohanty, B.K.; Kushner, S.R. Processing of the seven valine tRNAs in Escherichia coli involves novel features of RNase P (2015), Nucleic Acids Res., 42, 11166-11179.
[Lai 2014] Lai, S.M.; Lai, L.B.; Foster, M.P.; Gopalan, V. The L7Ae protein binds to two kink-turns in the Pyrococcus furiosus RNase P RNA (2014), Nucleic Acids Res., 42, 13328-13338.
[Kouzuma 2003] Kouzuma, Y.; Mizoguchi, M.; Takagi, H.; Fukuhara, H.; Tsukamoto, M.; Numata, T.; Kimura, M. Reconstitution of archaeal ribonuclease P from RNA and four protein components (2003), Biochem. Biophys. Res. Commun., 306, 666-673 .
[Kimura 2017] Kimura, M. Structural basis for activation of an archaeal ribonuclease P RNA by protein cofactors (2017), Biosci. Biotechnol. Biochem., 81, 1670-1680 .
[Singh 2016] Singh, A.; Ramteke, A.K.; Afroz, T.; Batra, J.K. Insight into the role of histidine in RNR motif of protein component of RNase P of M. tuberculosis in catalysis (2016), IUBMB Life, 68, 178-189 .
[Perederina 2018] Perederina, A.; Berezin, I.; Krasilnikov, A.S. In vitro reconstitution and analysis of eukaryotic RNase P RNPs (2018), Nucleic Acids Res., 46, 6857-6868 .
[Bonnard 2016] Bonnard, G.; Gobert, A.; Arrive, M.; Pinker, F.; Salinas-Giege, T.; Giege, P. Transfer RNA maturation in Chlamydomonas mitochondria, chloroplast and the nucleus by a single RNase P protein (2016), Plant J., 87, 270-280 .
[Nickel 2017] Nickel, A.I.; Waeber, N.B.; Goessringer, M.; Lechner, M.; Linne, U.; Toth, U.; Rossmanith, W.; Hartmann, R.K. Minimal and RNA-free RNase P in Aquifex aeolicus (2017), Proc. Natl. Acad. Sci. USA, 114, 11121-11126 .